IME1 (SGD:S000003854)
Organism: Saccharomyces cerevisiae S288C
Type: Gene Ontology causal activity model

Annotated activities:
- IME1 acts in pseudohyphal growth [mutant phenotype: PMID 20876298]
- IME1 acts in regulation of meiotic nuclear division [mutant phenotype: PMID 8205723]
- IME1 acts in regulation of transcription by RNA polymerase II [mutant phenotype: PMID 8205723]
- IME1 acts in positive regulation of transcription by RNA polymerase II (input IME1) [direct assay: PMID 29472539]
- IME1 acts in positive regulation of transcription by RNA polymerase II (part of sporulation; input NDT80) [mutant phenotype: PMID 9660952]
- IME1 has transcription coactivator activity; input UME6 [direct assay: PMID 8628320]
Other statements:
- IME1 (located in nucleus) [direct assay: PMID 8462841]